Pathway figure: The MyD88‐dependent and MyD88‐independent pathways mediated by TLR4 ligation to induce NF‐KB activation and cytokine gene expression
Paper: Targeting Toll‐like receptor‐4 to tackle preterm birth and fetal inflammatory injury. Sarah A Robertson, et al. Clin Transl Immunology. 2020;9(4):e1121. PMC7156293, F3
Text mining of the figure suggests these Homo sapiens genes: TLR4, MYD88, IRAK1, MAL, IRAK4, IRAK2, TRAF6, TNF, PTGS2

Caption: Schematic illustration of the MyD88‐dependent and MyD88‐independent pathways mediated by TLR4 ligation to induce NF‐κB activation and cytokine gene expression. TLR4 activates the NF‐κB transcription factor via the adaptor molecules MyD88 and Mal, which activate several kinases including TAK1 in the MyD88‐dependent pathway. The IRF transcription factor is activated by TLR4 via TRIF, an alternative adaptor molecule in the MyD88‐independent pathway. The TLR signalling antagonist (+)‐naloxone binds MD‐2 to prevent TLR4 engaging with LPS or other ligands. Term labour is mediated by the MyD88‐independent but not the MyD88‐dependent pathway of TLR4 signalling, while preterm birth involves both signalling pathways (see text for details)
